Glycine biosynthesis in Escherichia coli O6:K15:H31 (strain 536 / UPEC)

Class: Amino-acid biosynthesis

Sub-pathway: glycine from L-serine
Step 1 of 1: Serine hydroxymethyltransferase, gene glyA (ECP_2552), UniProt Q0TET8, EC 2.1.2.1
  (6R)-5,10-methylene-5,6,7,8-tetrahydrofolate + glycine + H2O = (6S)-5,6,7,8-tetrahydrofolate + L-serine [RHEA:15481]
  Cofactors: pyridoxal 5'-phosphate
  Location: Cytoplasm
  Function: Catalyzes the reversible interconversion of serine and glycine with tetrahydrofolate (THF) serving as the one-carbon carrier. This reaction serves as the major source of one-carbon groups required for the biosynthesis of purines, thymidylate, methionine, and other important biomolecules. Also exhibits THF-independent aldolase activity toward beta-hydroxyamino acids, producing glycine and aldehydes, via a retro-aldol mechanism.
  Evidence for the pathway: by sequence model
